Organism: Homo sapiens
Source: TRRUST v2
Content: regulatory links found by sentence-based text mining and checked by hand

Activated targets (2):
- SPRR1B (small proline rich protein 1B): PMID 20042643
- POU5F1 (POU class 5 homeobox 1): PMID 23049906

Repressed targets (6):
- BCL6 (BCL6 transcription repressor): PMID 20175752
- GRHL2 (grainyhead like transcription factor 2): PMID 23814079
- MUC1 (mucin 1, cell surface associated): PMID 12161443
- CXADR (CXADR cell adhesion molecule): PMID 10487759
- EPCAM (epithelial cell adhesion molecule): PMID 23667256
- PKP3 (plakophilin 3): PMID 17391671

Targets reported both ways (1):
- CDH1 (cadherin 1): PMID 19839049, 12161443, 15311212, 23743934, 22147512

Targets, direction not stated (4):
- AR (androgen receptor): PMID 19921427, 22391641
- COL4A3 (collagen type IV alpha 3 chain): PMID 22199242
- ITGB4 (integrin subunit beta 4): PMID 20729552
- LAMC2 (laminin subunit gamma 2): PMID 20729552

Transcription factor: ZEB1 (zinc finger E-box binding homeobox 1)
